Organism: Homo sapiens

Regulation collected from pathway and interaction resources:
- FOXP3 (Forkhead box protein P3) induces transcription of [this gene product] [HTRIdb, IntAct; PMID 19797626, 20554955]
- AR (Androgen receptor) regulates transcription of [this gene product] [HTRIdb; PMID 20610535]
- FOXO3 (Forkhead box protein O3) induces transcription of [this gene product] [IntAct; PMID 20072126]
- hsa-miR-125b targets the mRNA of [this gene product] [miRTarBase; PMID 22723551]
- Binding partners, no direction known: IKZF5 [HPRD, SPIKE; PMID 10978333, 16189514]

Intercellular roles and location: intracellular

Target: IKZF2
Identifier: Q9UKS7
Protein name: Zinc finger protein Helios